Regulon: BglR regulon
Species: Shewanella frigidimarina NCIMB 400
Database: RegPrecise 3
Biological process: Beta-glucosides utilization
Effector: Beta-glucoside
Regulator family: LacI
Regulator locus tag: Sfri_1314
Regulog: BglR - Shewanellaceae
Regulator type: Transcription factor
Regulation mode: repressor
Size: 7 genes in 3 operons
Method: comparative genomics reconstruction; positions are relative to the first gene's start codon

Regulated operons:
- bglA1-bglT-bglR. Site: AATGTAAGCGCTTTCATT at -176 (score 6.9). Genes: bglA1 (Sfri_1316): Cytoplasmic beta-glucosidase (EC 3.2.1.21); bglT (Sfri_1315): Predicted beta-glucoside transporter, GPH family; bglR (Sfri_1314): Transcriptional regulator of beta-glucosides utilization, LacI family.
- glcP-bglA2-lamA. Site: AATGAAAGCGCTTACATT at -224 (score 6.9). Genes: glcP (Sfri_1317): Predicted glucose transporter in beta-glucoside utilization gene cluster; bglA2 (Sfri_1318): Periplasmic beta-glucosidase (EC 3.2.1.21); lamA (Sfri_1319): Beta-glucanase precursor (EC 3.2.1.73).
- omp(Bgl). Sites: AAAGAAAGCGCTTACATT at -304 (score 6.3); TATGTAAGCGCTTACATT at -143 (score 6.8). Genes: omp(Bgl) (Sfri_1313): Predicted beta-glucoside specific TonB-dependent outer membrane receptor.
